iCstr1054FB23 (BioModels MODEL2304270001): Reactions with no subsystem (part 8 of 8)
Organism: Corynebacterium striatum
1228 reactions and 418 genes.

1057. Taurine transport via ABC system, EC 3.6.3.36
   ATP + H2O + Taurine -> ADP + H+ + Phosphate + Taurine  (default)
   Genes: I6I11_08595
   Rhea 14613, 14614; MetaNetX MNXR104732

1058. FMNH2 dependent monooxygenase
   Reduced FMN + O2 + Taurine + H+ -> Aminoacetaldehyde + FMN C17H19N4O9P + H2O + Sulfite  (default)
   MetaNetX MNXR99498

1059. Thiocyanate transport via diffusion (extracellular to periplasm)
   Thiocyanate (tcynt_e) <-> Thiocyanate (tcynt_p)  (default)
   MetaNetX MNXR104749

1060. Thiocyanate transport via diffusion  periplasm to periplasm
   Thiocyanate (tcynt_p) <-> Thiocyanate (tcynt_c)  (default)
   Genes: none (spontaneous)

1061. Tetrathionate transport via diffusion extracellular to periplasm
   Tetrathionate (tet_e) <-> Tetrathionate (tet_p)  (default)
   MetaNetX MNXR104796

1062. Thiamine transport via ABC system
   ATP + H2O + Thiamin -> ADP + H+ + Phosphate + Thiamin  (default)
   Genes: I6I11_11355 and I6I11_11360
   MetaNetX MNXR138862

1063. Thiamine diphosphokinase, EC 2.7.6.2
   ATP + Thiamin -> AMP + H+ + Thiamine diphosphate  (default)
   Genes: I6I11_02760
   MetaNetX MNXR138867

1064. L-allo-Threonine Aldolase
   L-Allo-threonine -> Acetaldehyde + Glycine  (default)

1065. L-threonine transport via ABC system
   ATP + H2O + L-Threonine -> ADP + H+ + Phosphate + L-Threonine  (default)
   Genes: I6I11_02985 or I6I11_02990
   MetaNetX MNXR104849

1066. L threonine reversible transport via proton symport
   H+ (h_e) + L-Threonine (thr__L_e) -> H+ (h_c) + L-Threonine (thr__L_c)  (default)
   Genes: I6I11_06800
   Rhea 28883, 28884; MetaNetX MNXR104850

1067. Thymine reversible transport via facilated diffusion
   Thymine (thym_e) <-> Thymine (thym_c)  (default)
   MetaNetX MNXR104853

1068. Thymidine kinase GTPThymidine
   GTP + Thymidine -> DTMP + GDP + H+  (default)

1069. Trinitrotoluene transport via diffusion  extracellular to periplasm  irreversible
   2 4 6 Trinitrotoluene (tnt_e) -> 2 4 6 Trinitrotoluene (tnt_p)  (default)

1070. Trinitrotoluene transport via diffusion  periplasm to cytosol  irreversible
   2 4 6 Trinitrotoluene (tnt_p) -> 2 4 6 Trinitrotoluene (tnt_c)  (default)

1071. TNT nitroreductase 4 Hydroxylamino 2 6 dinitrotoluene
   H+ + 2 NADPH + 2 4 6 Trinitrotoluene -> 4 Hydroxylamino 2 6 dinitrotoluene + H2O + 2 NADP+  (default)
   Genes: I6I11_09040

1072. 2 4 6 dinitrotoluene meisenheimer dihydrideTNT derived hydroxylamines condensation
   4 Hydroxylamino 2 6 dinitrotoluene + 2 4 6 trinitrotoluene Meisenheimer dihydride complex -> N N bis 3 5 dinitrotolyl amine + H2O + Nitrite  (default)
   Genes: none (spontaneous)

1073. N N bis 3 5 dinitrotolyl  amine extrusion pump
   N N bis 3 5 dinitrotolyl amine (35dnta_c) + H+ (h_p) -> N N bis 3 5 dinitrotolyl amine (35dnta_e) + H+ (h_c)  (default)

1074. TNT nitroreductase 2 Hydroxylamino 4 6 dinitrotoluene
   H+ + 2 NADPH + 2 4 6 Trinitrotoluene -> 2 Hydroxylamino 4 6 dinitrotoluene + H2O + 2 NADP+  (default)
   Genes: I6I11_09040

1075. 2 4 6 dinitrotoluene meisenheimer dihydrideTNT derived hydroxylamines condensation
   2 Hydroxylamino 4 6 dinitrotoluene + 2 4 6 trinitrotoluene Meisenheimer dihydride complex -> N 2 methyl 3 5 dinitrophenyl 4 methyl 3 5 dinitroaniline + H2O + Nitrite  (default)
   Genes: none (spontaneous)

1076. N  2 methyl 3 5 dinitrophenyl  4 methyl 3 5 dinitroaniline extrusion pump
   N 2 methyl 3 5 dinitrophenyl 4 methyl 3 5 dinitroaniline (2m35mdntha_c) + H+ (h_p) -> N 2 methyl 3 5 dinitrophenyl 4 methyl 3 5 dinitroaniline (2m35mdntha_e) + H+ (h_c)  (default)

1077. TNT nitroreductase Meisenheimer monohydride complex forming
   H+ + NADPH + 2 2 4 6 Trinitrotoluene -> NADP+ + 2 2 4 6 Trinitrotoluene Meisenheimer monohydride complex  (default)

1078. TNT nitroreductase Meisenheimer dihydride complex forming
   H+ + NADPH + 2 2 4 6 Trinitrotoluene Meisenheimer monohydride complex -> NADP+ + 2 2 4 6 trinitrotoluene Meisenheimer dihydride complex  (default)

1079. Trehalose  transport via ABC system
   ATP + H2O + Trehalose -> ADP + H+ + Phosphate + Trehalose  (default)
   Genes: I6I11_12415 and I6I11_12420
   MetaNetX MNXR104930

1080. Trehalose transport via PEP:Pyr PTS, EC 2.7.1.69
   Phosphoenolpyruvate + Trehalose -> Pyruvate + Alpha,alpha'-Trehalose 6-phosphate  (default)
   Genes: (I6I11_03765 and I6I11_03780) or (I6I11_11450 and I6I11_03765 and I6I11_03780)
   MetaNetX MNXR104931

1081. TRPabc
   ATP + H2O + L-Tryptophan -> ADP + H+ + Phosphate + L-Tryptophan  (default)
   Genes: I6I11_02985 or I6I11_02990

1082. Tartronate semialdehyde reductase (NADP)
   2-Hydroxy-3-oxopropanoate + H+ + NADPH -> (R)-Glycerate + NADP+  (default)

1083. Thiosulfate transport via ABC system, EC 3.6.3.25
   ATP + H2O + Thiosulfate -> ADP + H+ + Phosphate + Thiosulfate  (default)
   Genes: I6I11_08595
   Rhea 29871, 29872; MetaNetX MNXR104964

1084. TYRabc
   ATP + H2O + L-Tyrosine -> ADP + H+ + Phosphate + L-Tyrosine  (default)
   Genes: I6I11_02985 or I6I11_02990

1085. L-tyrosine transport via diffusion (extracellular to periplasm)
   L-Tyrosine (tyr__L_e) <-> L-Tyrosine (tyr__L_p)  (default)
   MetaNetX MNXR105002

1086. L-tyrosine reversible transport via proton symport (periplasm)
   H+ (h_p) + L-Tyrosine (tyr__L_p) -> H+ (h_c) + L-Tyrosine (tyr__L_c)  (default)
   Genes: I6I11_12855
   Rhea 28875, 28876; MetaNetX MNXR105003

1087. UDP-N-acetylmuramoyl-L-alanyl-D-glutamyl-meso-2,6-diaminopimelate synthetase, EC 6.3.2.13
   Meso-2,6-Diaminoheptanedioate + ATP + UDP-N-acetylmuramoyl-L-alanyl-D-glutamate -> ADP + H+ + Phosphate + UDP-N-acetylmuramoyl-L-alanyl-D-gamma-glutamyl-meso-2,6-diaminopimelate  (default)
   Genes: I6I11_04695
   MetaNetX MNXR105013

1088. Undecaprenyl phosphate transport (external to cytoplasm)
   Undecaprenyl phosphate (udcpp_e) -> Undecaprenyl phosphate (udcpp_c)  (default)
   MetaNetX MNXR105045

1089. Uracil transport in via proton symport
   H+ (h_e) + Uracil (ura_e) -> H+ (h_c) + Uracil (ura_c)  (default)
   Genes: I6I11_03785
   Rhea 29239, 29240; MetaNetX MNXR105148

1090. Urea transport via facilitate diffusion
   Urea (urea_e) <-> Urea (urea_c)  (default)
   Rhea 32799, 32800; MetaNetX MNXR105156

1091. L-valine transport via ABC system
   ATP + H2O + L-Valine -> ADP + H+ + Phosphate + L-Valine  (default)
   Genes: I6I11_02985 or I6I11_02990
   Rhea 29803, 29804; MetaNetX MNXR105187

1092. L valine reversible transport via proton symport
   H+ (h_e) + L-Valine (val__L_e) -> H+ (h_c) + L-Valine (val__L_c)  (default)
   Genes: I6I11_09055 or I6I11_12865 or I6I11_05565 or (I6I11_09055 and I6I11_09060)
   MetaNetX MNXR105188

1093. L-valine transport via diffusion (extracellular to periplasm)
   L-Valine (val__L_e) <-> L-Valine (val__L_p)  (default)
   Rhea 29703, 29704; MetaNetX MNXR105190

1094. L-valine transport via ABC system (periplasm)
   ATP + H2O + L-Valine -> ADP + H+ + Phosphate + L-Valine  (default)
   Genes: I6I11_03840
   Rhea 29803, 29804; MetaNetX MNXR105187

1095. Vanillin transport via diffusion  extracellular to periplasm
   Vanillin (vanln_e) <-> Vanillin (vanln_p)  (default)
   MetaNetX MNXR105193

1096. Vanillinproton symport transport
   H+ (h_p) + Vanillin (vanln_p) -> H+ (h_c) + Vanillin (vanln_c)  (default)
   Genes: I6I11_05880
   MetaNetX MNXR105211

1097. Vanillate transport via diffusion  extracellular to periplasm
   Vanillate (vanlt_e) <-> Vanillate (vanlt_p)  (default)
   MetaNetX MNXR105194

1098. Vanillateproton symport transport
   H+ (h_p) + Vanillate (vanlt_p) -> H+ (h_c) + Vanillate (vanlt_c)  (default)
   Genes: I6I11_05880
   MetaNetX MNXR105192

1099. D-xylose transport via ABC system
   ATP + H2O + D-Xylose -> ADP + H+ + Phosphate + D-Xylose  (default)
   Genes: I6I11_06105 and I6I11_06225
   Rhea 29899, 29900; MetaNetX MNXR105268

1100. D xylose reversible transport
   D-Xylose (xyl__D_e) <-> D-Xylose (xyl__D_c)  (default)
   MetaNetX MNXR105270

1101. D-xylose transport via diffusion (extracellular to periplasm)
   D-Xylose (xyl__D_e) <-> D-Xylose (xyl__D_p)  (default)
   MetaNetX MNXR105270

1102. D-xylose transport via ABC system (periplasm)
   ATP + H2O + D-Xylose -> ADP + H+ + Phosphate + D-Xylose  (default)
   Genes: I6I11_00245
   Rhea 29899, 29900; MetaNetX MNXR105268

1103. Zinc transport via ABC system, EC 3.6.3.5
   ATP + H2O + Zinc -> ADP + H+ + Phosphate + Zinc  (default)
   Genes: I6I11_08350 or I6I11_10980 or I6I11_01895 or I6I11_06035
   Rhea 29795, 29796; MetaNetX MNXR105281

1104. Isoleucine biosynthesi step i
   2-Oxobutanoate + Hydroxy ethyl Thiamin diphosphate -> (S)-2-Aceto-2-hydroxybutanoate + Thiamine diphosphate + 2 H+  (default)
   Genes: I6I11_12895
   MetaNetX MNXR105294

1105. Facilitated diffusion
   Folate (fol_e) -> Folate (fol_c)  (default)
   Genes: I6I11_02320
   MetaNetX MNXR105408

1106. Major Facilitator(MFS) TCDB:2.A.18.6.3
   L-Aspartate (asp__L_e) + Sodium (na1_e) -> L-Aspartate (asp__L_c) + Sodium (na1_c)  (default)
   Genes: I6I11_13195
   MetaNetX MNXR96086

1107. Cation Diffusion Facilitator (Cdf) Tcdb:2.A.4.2.3
   Zinc (zn2_e) -> Zinc (zn2_c)  (default)
   Genes: I6I11_00925

1108. R 3 Hydroxyacid Acyl CoA Synthetase  C100
   3 hydroxydecanoic acid + ATP + CoA -> (R)-Hydroxydecanoyl-CoA + AMP + Diphosphate  (default)

1109. R hydroxy acyl CoA thioesterase  C100
   (R)-Hydroxydecanoyl-CoA + H2O -> 3 hydroxydecanoic acid + CoA + H+  (default)
   Genes: I6I11_03225

1110. R 3 Hydroxyacid Acyl CoA Synthetase  C120
   3 Hydroxydodecanoic acid + ATP + CoA -> (R)-3-Hydroxydodecanoyl-CoA + AMP + Diphosphate  (default)

1111. R hydroxy acyl CoA thioesterase  C120
   (R)-3-Hydroxydodecanoyl-CoA + H2O -> 3 Hydroxydodecanoic acid + CoA + H+  (default)
   Genes: I6I11_03225

1112. R 3 Hydroxyacid Acyl CoA Synthetase  C140
   3 Hydroxytetradecanoic acid + ATP + CoA -> (R)-3-hydroxytetradecanoyl-coa + AMP + Diphosphate  (default)

1113. R hydroxy acyl CoA thioesterase  C140
   (R)-3-hydroxytetradecanoyl-coa + H2O -> 3 Hydroxytetradecanoic acid + CoA + H+  (default)
   Genes: I6I11_03225

1114. R 3 Hydroxyacid Acyl CoA Synthetase  C160
   3 Hydroxyhexadecanoic acid + ATP + CoA -> 3 Hydroxyhexadecanoyl CoA + AMP + Diphosphate  (default)

1115. R hydroxy acyl CoA thioesterase  C160
   3 Hydroxyhexadecanoyl CoA + H2O -> 3 Hydroxyhexadecanoic acid + CoA + H+  (default)
   Genes: I6I11_03225

1116. R 3 Hydroxyacid Acyl CoA Synthetase  C50
   3 Hydroxypentanoic acid + ATP + CoA -> 3 Hydroxpypentoyl CoA + AMP + Diphosphate  (default)

1117. R hydroxy acyl CoA thioesterase  C50
   3 Hydroxpypentoyl CoA + H2O -> 3 Hydroxypentanoic acid + CoA + H+  (default)
   Genes: I6I11_03225

1118. R 3 Hydroxyacid Acyl CoA Synthetase  C60
   3 hydroxyhexanoic acid + ATP + CoA -> (R)-Hydroxyhexanoyl-CoA + AMP + Diphosphate  (default)

1119. R hydroxy acyl CoA thioesterase  C60
   (R)-Hydroxyhexanoyl-CoA + H2O -> 3 hydroxyhexanoic acid + CoA + H+  (default)
   Genes: I6I11_03225

1120. R 3 Hydroxyacid Acyl CoA Synthetase  C70
   3 hydroxyheptanoic acid + ATP + CoA -> 3 Hydroxyheptanoyl CoA + AMP + Diphosphate  (default)

1121. 3 hydroxyacyl Coa dehydratase   3R  3 hydroxyheptanoyl CoA
   3 Hydroxyheptanoyl CoA <-> H2O + Hep 2 enoyl CoA  (default)

1122. 3 hydroxyacyl CoA dehydratase  3 hydroxyheptanoyl CoA
   H2O + Hep 2 enoyl CoA <-> 3 Hydroxyheptanoyl CoA  (default)
   Genes: I6I11_00350

1123. 3 hydroxyacyl CoA dehydrogenase   3 oxoheptaryl CoA
   3 Hydroxyheptanoyl CoA + NAD+ -> 3 oxoheptanoyl CoA + H+ + NADH  (default)
   Genes: I6I11_00375

1124. 3R  3 Hydroxyacyl CoANADP oxidoreductase
   3 oxoheptanoyl CoA + H+ + NADPH <-> 3 Hydroxyheptanoyl CoA + NADP+  (default)

1125. R hydroxy acyl CoA thioesterase  C70
   3 Hydroxyheptanoyl CoA + H2O -> 3 hydroxyheptanoic acid + CoA + H+  (default)
   Genes: I6I11_03225

1126. R 3 Hydroxyacid Acyl CoA Synthetase  C80
   3 hydroxyoctanoic acid + ATP + CoA -> (R)-Hydroxyoctanoyl-CoA + AMP + Diphosphate  (default)

1127. R hydroxy acyl CoA thioesterase  C80
   (R)-Hydroxyoctanoyl-CoA + H2O -> 3 hydroxyoctanoic acid + CoA + H+  (default)
   Genes: I6I11_03225

1128. R 3 Hydroxyacid Acyl CoA Synthetase  C90
   3 hydroxynonanoic acid + ATP + CoA -> 3 Hydroxynonanoyl CoA + AMP + Diphosphate  (default)

1129. 3 hydroxyacyl Coa dehydratase   3R  3 hydroxynonanoyl CoA
   3 Hydroxynonanoyl CoA <-> H2O + Nona 2 enoyl CoA  (default)

1130. 3 hydroxyacyl CoA dehydratase  3 hydroxynonanoyl CoA
   H2O + Nona 2 enoyl CoA <-> 3 Hydroxynonanoyl CoA  (default)
   Genes: I6I11_00350

1131. 3 hydroxyacyl CoA dehydrogenase  3 oxononaryl CoA
   3 Hydroxynonanoyl CoA + NAD+ -> 3 Oxononanoyl CoA + H+ + NADH  (default)
   Genes: I6I11_00375

1132. 3R  3 Hydroxyacyl CoANADP oxidoreductase
   3 Oxononanoyl CoA + H+ + NADPH <-> 3 Hydroxynonanoyl CoA + NADP+  (default)

1133. R hydroxy acyl CoA thioesterase  C90
   3 Hydroxynonanoyl CoA + H2O -> 3 hydroxynonanoic acid + CoA + H+  (default)
   Genes: I6I11_03225

1134. R 3 Hydroxyacid Acyl CoA Synthetase  Phenyl C100
   3 Hydroxy 10 phenyldecanoic acid + ATP + CoA -> 3 Hydroxyphenyldecanoyl CoA + AMP + Diphosphate  (default)

1135. 3 hydroxyacyl Coa dehydratase   3R  3 hydroxyphenyldecanoyl CoA
   3 Hydroxyphenyldecanoyl CoA <-> H2O + Phenyl deca 2 enoyl CoA  (default)

1136. 3 hydroxyacyl CoA dehydratase  3 hydroxyphenyldecanoyl CoA
   H2O + Phenyl deca 2 enoyl CoA <-> 3 Hydroxyphenyldecanoyl CoA  (default)
   Genes: I6I11_00350

1137. 3 hydroxyacyl CoA dehydrogenase  3 oxophenydecanoyl CoA
   3 Hydroxyphenyldecanoyl CoA + NAD+ -> 3 Oxophenyldecanoyl CoA + H+ + NADH  (default)

1138. R  Hydroxyacyl CoANADP oxidoreductase
   3 Oxophenyldecanoyl CoA + H+ + NADPH <-> 3 Hydroxyphenyldecanoyl CoA + NADP+  (default)

1139. R hydroxy phenyl acyl CoA thioesterase  Phenyl C100
   3 Hydroxyphenyldecanoyl CoA + H2O -> 3 Hydroxy 10 phenyldecanoic acid + CoA + H+  (default)
   Genes: I6I11_03225

1140. R 3 Hydroxyacid Acyl CoA Synthetase  Phenyl C40
   3 Hydroxyphenylbutanoic acid + ATP + CoA -> 3 Hydroxyphenylbutanoyl CoA + AMP + Diphosphate  (default)

1141. 3 hydroxyacyl Coa dehydratase   3R  3 hydroxyphenylbutanoyl CoA
   3 Hydroxyphenylbutanoyl CoA <-> H2O + 4 Phenyl but 2 enoyl CoA  (default)

1142. 3 hydroxyacyl CoA dehydratase  3 hydroxyphenylbutyryl CoA
   H2O + 4 Phenyl but 2 enoyl CoA <-> 3 Hydroxyphenylbutanoyl CoA  (default)
   Genes: I6I11_00350

1143. 3 hydroxyacyl CoA dehydrogenase  3 oxophenybutyryl CoA
   3 Hydroxyphenylbutanoyl CoA + NAD+ -> 3 Oxophenylbutanoyl CoA + H+ + NADH  (default)

1144. R  Hydroxyacyl CoANADP oxidoreductase
   3 Oxophenylbutanoyl CoA + H+ + NADPH <-> 3 Hydroxyphenylbutanoyl CoA + NADP+  (default)

1145. R hydroxy phenyl acyl CoA thioesterase  Phenyl C40
   3 Hydroxyphenylbutanoyl CoA + H2O -> 3 Hydroxyphenylbutanoic acid + CoA + H+  (default)
   Genes: I6I11_03225

1146. R 3 Hydroxyacid Acyl CoA Synthetase  Phenyl C50
   3 Hydroxy 5 phenylpentanoic acic + ATP + CoA -> 3 Hydroxyphenylpentanoyl CoA + AMP + Diphosphate  (default)

1147. 3 hydroxyacyl Coa dehydratase   3R  3 hydroxyphenylpentanoyl CoA
   3 Hydroxyphenylpentanoyl CoA <-> H2O + Phenyl pent 2 enoyl CoA  (default)

1148. 3 hydroxyacyl CoA dehydratase  3 hydroxyphenylpentanoyl CoA
   H2O + Phenyl pent 2 enoyl CoA <-> 3 Hydroxyphenylpentanoyl CoA  (default)
   Genes: I6I11_00350

1149. 3 hydroxyacyl CoA dehydrogenase  3 oxophenypentanoyl CoA
   3 Hydroxyphenylpentanoyl CoA + NAD+ -> 3 Oxophenylpentanoyl CoA + H+ + NADH  (default)

1150. R  Hydroxyacyl CoANADP oxidoreductase
   3 Oxophenylpentanoyl CoA + H+ + NADPH <-> 3 Hydroxyphenylpentanoyl CoA + NADP+  (default)

1151. R hydroxy phenyl acyl CoA thioesterase  Phenyl C50
   3 Hydroxyphenylpentanoyl CoA + H2O -> 3 Hydroxy 5 phenylpentanoic acic + CoA + H+  (default)
   Genes: I6I11_03225

1152. R 3 Hydroxyacid Acyl CoA Synthetase  Phenyl C60
   3 Hydroxy 6 phenylhexanoic acid + ATP + CoA -> 3 Hydroxyphenylhexanoyl CoA + AMP + Diphosphate  (default)

1153. 3 hydroxyacyl Coa dehydratase   3R  3 hydroxyphenylhexanoyl CoA
   3 Hydroxyphenylhexanoyl CoA <-> H2O + Phenyl hexa 2 enoyl CoA  (default)

1154. 3 hydroxyacyl CoA dehydratase  3 hydroxyphenylhexanoyl CoA
   H2O + Phenyl hexa 2 enoyl CoA <-> 3 Hydroxyphenylhexanoyl CoA  (default)
   Genes: I6I11_00350

1155. 3 hydroxyacyl CoA dehydrogenase  3 oxophenyhexanoyl CoA
   3 Hydroxyphenylhexanoyl CoA + NAD+ -> 3 Oxophenylhexanoyl CoA + H+ + NADH  (default)

1156. R  Hydroxyacyl CoANADP oxidoreductase
   3 Oxophenylhexanoyl CoA + H+ + NADPH <-> 3 Hydroxyphenylhexanoyl CoA + NADP+  (default)

1157. R hydroxy phenyl acyl CoA thioesterase  Phenyl C60
   3 Hydroxyphenylhexanoyl CoA + H2O -> 3 Hydroxy 6 phenylhexanoic acid + CoA + H+  (default)
   Genes: I6I11_03225

1158. R 3 Hydroxyacid Acyl CoA Synthetase  Phenyl C70
   3 Hydroxy 7 phenylheptanoic acid + ATP + CoA -> 3 Hydroxyphenylheptanoyl CoA + AMP + Diphosphate  (default)

1159. 3 hydroxyacyl Coa dehydratase   3R  3 hydroxyphenylheptanoyl CoA
   3 Hydroxyphenylheptanoyl CoA <-> H2O + Phenyl hepta 2 enoyl CoA  (default)

1160. 3 hydroxyacyl CoA dehydratase  3 hydroxyphenylheptanoyl CoA
   H2O + Phenyl hepta 2 enoyl CoA <-> 3 Hydroxyphenylheptanoyl CoA  (default)
   Genes: I6I11_00350

1161. 3 hydroxyacyl CoA dehydrogenase  3 oxophenyheptanoyl CoA
   3 Hydroxyphenylheptanoyl CoA + NAD+ -> 3 Oxophenylheptanoyl CoA + H+ + NADH  (default)

1162. R  Hydroxyacyl CoANADP oxidoreductase
   3 Oxophenylheptanoyl CoA + H+ + NADPH <-> 3 Hydroxyphenylheptanoyl CoA + NADP+  (default)

1163. R hydroxy phenyl acyl CoA thioesterase  Phenyl C70
   3 Hydroxyphenylheptanoyl CoA + H2O -> 3 Hydroxy 7 phenylheptanoic acid + CoA + H+  (default)
   Genes: I6I11_03225

1164. R 3 Hydroxyacid Acyl CoA Synthetase  Phenyl C80
   3 Hydroxy 8 phenyloctanoic acid + ATP + CoA -> 3 Hydroxyphenyloctanoyl CoA + AMP + Diphosphate  (default)

1165. 3 hydroxyacyl Coa dehydratase   3R  3 hydroxyphenyloctanoyl CoA
   3 Hydroxyphenyloctanoyl CoA <-> H2O + Phenyl octa 2 enoyl CoA  (default)

1166. 3 hydroxyacyl CoA dehydratase  3 hydroxyphenyloctanoyl CoA
   H2O + Phenyl octa 2 enoyl CoA <-> 3 Hydroxyphenyloctanoyl CoA  (default)
   Genes: I6I11_00350

1167. 3 hydroxyacyl CoA dehydrogenase  3 oxophenyoctanoyl CoA
   3 Hydroxyphenyloctanoyl CoA + NAD+ -> 3 Oxophenyloctanoyl CoA + H+ + NADH  (default)

1168. R  Hydroxyacyl CoANADP oxidoreductase
   3 Oxophenyloctanoyl CoA + H+ + NADPH <-> 3 Hydroxyphenyloctanoyl CoA + NADP+  (default)

1169. R hydroxy phenyl acyl CoA thioesterase  Phenyl C80
   3 Hydroxyphenyloctanoyl CoA + H2O -> 3 Hydroxy 8 phenyloctanoic acid + CoA + H+  (default)
   Genes: I6I11_03225

1170. R 3 Hydroxyacid Acyl CoA Synthetase  Phenyl C90
   3 Hydroxy 9 phenylnonanoic acid + ATP + CoA -> 3 Hydroxyphenylnonanoyl CoA + AMP + Diphosphate  (default)

1171. 3 hydroxyacyl Coa dehydratase   3R  3 hydroxyphenylnonanoyl CoA
   3 Hydroxyphenylnonanoyl CoA <-> H2O + Phenyl nona 2 enoyl CoA  (default)

1172. 3 hydroxyacyl CoA dehydratase  3 hydroxyphenylnonanoyl CoA
   H2O + Phenyl nona 2 enoyl CoA <-> 3 Hydroxyphenylnonanoyl CoA  (default)
   Genes: I6I11_00350

1173. 3 hydroxyacyl CoA dehydrogenase  3 oxophenynonanoyl CoA
   3 Hydroxyphenylnonanoyl CoA + NAD+ -> 3 Oxophenylnonanoyl CoA + H+ + NADH  (default)

1174. R  Hydroxyacyl CoANADP oxidoreductase
   3 Oxophenylnonanoyl CoA + H+ + NADPH <-> 3 Hydroxyphenylnonanoyl CoA + NADP+  (default)

1175. R hydroxy phenyl acyl CoA thioesterase  Phenyl C90
   3 Hydroxyphenylnonanoyl CoA + H2O -> 3 Hydroxy 9 phenylnonanoic acid + CoA + H+  (default)
   Genes: I6I11_03225

1176. R 3 Hydroxyacid Acyl CoA Synthetase  Acetylthio C40
   3 Hydroxy 4 acetylthiobutanoic acid + ATP + CoA -> 3 Hydroxy 4 acetylthiobutanyl CoA + AMP + Diphosphate  (default)

1177. R hydroxy acetylthio acyl CoA thioesterase  Acetylthio C40
   3 Hydroxy 4 acetylthiobutanyl CoA + H2O -> 3 Hydroxy 4 acetylthiobutanoic acid + CoA + H+  (default)
   Genes: I6I11_03225

1178. R 3 Hydroxyacid Acyl CoA Synthetase  Acetylthio C60
   3 Hydroxy 6acetylthiohexanoic acid + ATP + CoA -> 3 Hydroxy 6 acetylthiohexanoyl CoA + AMP + Diphosphate  (default)

1179. R hydroxy acetylthio acyl CoA thioesterase  Acetylthio C60
   3 Hydroxy 6 acetylthiohexanoyl CoA + H2O -> 3 Hydroxy 6acetylthiohexanoic acid + CoA + H+  (default)
   Genes: I6I11_03225

1180. Autoinducer-2 ABC transporter
   ATP + H2O + (2R,4S)-2-methyl-2,3,3,4-tetrahydroxytetrahydrofuran -> ADP + H+ + (2R,4S)-2-methyl-2,3,3,4-tetrahydroxytetrahydrofuran + Phosphate  (default)
   Genes: I6I11_10855

1181. Quorum signal AI-2 exporter
   (2R,4S)-2-methyl-2,3,3,4-tetrahydroxytetrahydrofuran (mththf_c) -> (2R,4S)-2-methyl-2,3,3,4-tetrahydroxytetrahydrofuran (mththf_p)  (default)
   Genes: I6I11_00780

1182. Arabinose reductase, EC 1.1.1.2, 1.1.1.21
   L-Arabinose + H+ + NADPH <-> L Arabinitol + NADP+  (default)
   Genes: I6I11_13425
   MetaNetX MNXR95911

1183. L-arabinose transport via ABC system (periplasm), EC 3.6.3.17
   L-Arabinose + ATP + H2O -> ADP + L-Arabinose + H+ + Phosphate  (default)
   Genes: I6I11_10990
   MetaNetX MNXR95935

1184. L-arabinose transport via proton antiport (periplasm)
   L-Arabinose (arab__L_c) + H+ (h_p) -> L-Arabinose (arab__L_p) + H+ (h_c)  (default)
   Genes: I6I11_12190
   MetaNetX MNXR95937

1185. Arsenate reversible transport via symport (periplasm)
   Arsenate (aso4_p) + H+ (h_p) -> Arsenate (aso4_c) + H+ (h_c)  (default)
   MetaNetX MNXR96074

1186. Arsenate transporter via sodium antiport (periplasm)
   Arsenate (aso4_c) + Sodium (na1_p) -> Arsenate (aso4_p) + Sodium (na1_c)  (default)
   Genes: I6I11_05825
   MetaNetX MNXR96075

1187. CDP-Diacylglycerol pyrophostatase (C16:0, C19:0)
   Cdp diacylglycerol (C16:0, C19:0) + H2O -> CMP + H+ + 1,2-sn-glycerol 3-phosphate  (default)
   MetaNetX MNXR96504

1188. CDP-diacylglycerol synthetase (C16:0, C19:0)
   CTP + 1,2-sn-glycerol 3-phosphate -> Cdp diacylglycerol (C16:0, C19:0) + Diphosphate  (default)
   Genes: I6I11_04135
   MetaNetX MNXR97158

1189. CDAPPA190
   Cdp diacylglycerol (C19:0, C19:0) + H2O -> CMP + 1,2-sn-glycerol 3-phosphate  (default)
   MetaNetX MNXR96508

1190. DASYN190190
   CTP + 1,2-sn-glycerol 3-phosphate -> Cdp diacylglycerol (C19:0, C19:0) + Diphosphate + H+  (default)
   Genes: I6I11_04135
   MetaNetX MNXR97167

1191. Chromate transport via ABC system (periplasm)
   ATP + Chromate + H2O -> ADP + Chromate + H+ + Phosphate  (default)
   Genes: I6I11_08595
   MetaNetX MNXR96912

1192. Chromate transport out via proton antiport (cytoplasm to periplasm)
   Chromate (cro4_c) + H+ (h_p) -> Chromate (cro4_p) + H+ (h_c)  (default)
   Genes: I6I11_06090
   MetaNetX MNXR96913

1193. Copper (Cu+2) ABC transporter (periplasm), EC 3.6.3.4
   ATP + Copper + H2O -> ADP + Copper + H+ + Phosphate  (default)
   Genes: I6I11_08890
   Rhea 10376, 10377; MetaNetX MNXR96950

1194. Copper transport via ABC system (periplasm), EC 3.6.3.4
   ATP + Copper + H2O -> ADP + Copper + H+ + Phosphate  (default)
   Genes: I6I11_11095 and I6I11_11090
   Rhea 10376, 10377; MetaNetX MNXR96952

1195. Copper export via ATPase, EC 3.6.3.4
   ATP + Copper + H2O -> ADP + Copper + H+ + Phosphate  (default)
   Genes: I6I11_08380 or I6I11_09420 or (I6I11_08380 and I6I11_09420)
   Rhea 10376, 10377; MetaNetX MNXR96950

1196. Copper transport via ABC system, EC 3.6.3.4
   ATP + Copper + H2O -> ADP + Copper + H+ + Phosphate  (default)
   Genes: I6I11_08380
   Rhea 10376, 10377; MetaNetX MNXR96952

1197. D-arabinose transport via ABC system (periplasm)
   D Arabinose + ATP + H2O -> ADP + D Arabinose + H+ + Phosphate  (default)
   Genes: I6I11_10990
   MetaNetX MNXR95934

1198. D-arabinose transport via proton antiport (periplasm)
   D Arabinose (arab__D_c) + H+ (h_p) -> D Arabinose (arab__D_p) + H+ (h_c)  (default)
   Genes: I6I11_12190
   MetaNetX MNXR97149

1199. Fatty acid CoA thioesterase  pentanoate
   H2O + Pentanoyl-CoA -> CoA + H+ + Pentanoate  (default)
   Genes: I6I11_03225

1200. Fatty acid  CoA ligase  pentanoate
   ATP + CoA + Pentanoate -> AMP + Diphosphate + Pentanoyl-CoA  (default)

1201. Formaldehyde transport via diffusion (periplasm)
   Formaldehyde (fald_p) <-> Formaldehyde (fald_c)  (default)
   Genes: none (spontaneous)
   MetaNetX MNXR99238

1202. Formaldehyde extrusion  pp
   Formaldehyde (fald_c) + H+ (h_p) -> Formaldehyde (fald_p) + H+ (h_c)  (default)
   Genes: I6I11_08385 or I6I11_12190

1203. 3-hydroxyacyl-CoA dehydrogenase (3-oxooctadecanoyl-CoA), peroxisomal, EC 1.1.1.35
   3-Oxooctadecanoyl-CoA + H+ + NADH <-> (S)-3-Hydroxyoctadecanoyl-CoA + NAD+  (default)
   Genes: I6I11_08700
   MetaNetX MNXR100549

1204. 3-hydroxyacyl-CoA dehydrogenase (3-oxooctadecanoyl-CoA), EC 1.1.1.35
   (S)-3-Hydroxyoctadecanoyl-CoA + NAD+ -> 3-Oxooctadecanoyl-CoA + H+ + NADH  (default)
   Genes: I6I11_00350
   MetaNetX MNXR100549

1205. Mercury (Hg+2) ABC transporter (periplasm)
   ATP + H2O + Mercury charged 2 -> ADP + H+ + Mercury charged 2 + Phosphate  (default)
   Genes: I6I11_08890
   MetaNetX MNXR100623

1206. Mercury  Hg2  transport via diffusion  periplasm to cytoplasm
   Mercury charged 2 (hg2_p) -> Mercury charged 2 (hg2_c)  (default)

1207. Mercury (Hg+2) transport out via proton antiport (periplasm)
   H+ (h_p) + Mercury charged 2 (hg2_c) -> H+ (h_c) + Mercury charged 2 (hg2_p)  (default)
   Genes: I6I11_00810
   MetaNetX MNXR100624

1208. L-homoserineserine efflux via proton symport
   H+ (h_p) + L-Homoserine (hom__L_c) -> H+ (h_c) + L-Homoserine (hom__L_p)  (default)
   Genes: I6I11_11865
   Rhea 29003, 29004; MetaNetX MNXR100676

1209. L homoserine via proton symport
   H+ (h_p) + L-Homoserine (hom__L_p) -> H+ (h_c) + L-Homoserine (hom__L_c)  (default)

1210. Manganese (Mn+2) transport out via proton antiport (periplasm)
   H+ (h_p) + Manganese (mn2_c) -> H+ (h_c) + Manganese (mn2_p)  (default)
   Genes: I6I11_00810
   MetaNetX MNXR101669

1211. Manganese Mn2 transport via ABC system periplasm, EC 3.6.3.35
   ATP + H2O + Manganese -> ADP + H+ + Manganese + Phosphate  (default)
   Genes: I6I11_11095 or I6I11_06835 or (I6I11_11095 and I6I11_11090) or (I6I11_01890 and I6I11_01895) or (I6I11_01895 and I6I11_01905)
   Rhea 17365, 17366; MetaNetX MNXR101680

1212. T0034b, EC 3.6.3.35
   ATP + H2O + Manganese -> ADP + H+ + Manganese + Phosphate  (default)
   Genes: I6I11_06830 and I6I11_06840

1213. Manganese transport via ABC system, EC 3.6.3.35
   ATP + H2O + Manganese -> ADP + H+ + Manganese + Phosphate  (default)
   Genes: I6I11_01890 or I6I11_01895 or I6I11_02905 or (I6I11_11095 and I6I11_01890) or (I6I11_01895 and I6I11_11100)
   Rhea 17365, 17366; MetaNetX MNXR101680

1214. Mn2t
   2 H+ (h_e) + Manganese (mn2_c) -> 2 H+ (h_c) + Manganese (mn2_e)  (default)
   Genes: I6I11_01670

1215. Manganese (Mn+2) transport in via proton symport (periplasm)
   H+ (h_p) + Manganese (mn2_p) -> H+ (h_c) + Manganese (mn2_c)  (default)
   Genes: I6I11_01890 and I6I11_01895
   Rhea 29007, 29008; MetaNetX MNXR101681

1216. Molybdate transport via ABC system, EC 3.6.3.29
   ATP + H2O + Molybdate -> ADP + H+ + Molybdate + Phosphate  (default)
   Genes: I6I11_10905 or (I6I11_10855 and I6I11_01325 and I6I11_01330)
   Rhea 22020, 22021; MetaNetX MNXR101689

1217. T06232b, EC 3.6.3.29
   ATP + H2O + Molybdate -> ADP + H+ + Molybdate + Phosphate  (default)
   Genes: I6I11_10855 and I6I11_01325 and I6I11_01330

1218. Siderophore Mediated Iron Acquisition: Staphyloferrin A transport via ABC
   ATP + H2O + Iron bound extracellular staphyloferrin B -> ADP + Fe2+ + H+ + Phosphate + Staphyloferrin B  (default)
   Genes: I6I11_12170

1219. STFRNBt
   Staphyloferrin B (stfrnB_c) -> Staphyloferrin B (stfrnB_e)  (default)

1220. Staphyloferrin B Mediated Iron Acquisition
   Fe2+ + Staphyloferrin B <-> Iron bound extracellular staphyloferrin B  (default)
   Genes: I6I11_12170

1221. Spermidine transport via ABC system, EC 3.6.3.31
   ATP + H2O + Spermidine -> ADP + H+ + Phosphate + Spermidine  (default)
   Genes: I6I11_10855 or I6I11_10990
   Rhea 29999, 30000; MetaNetX MNXR104494

1222. Spermidine transport in via proton antiport
   H+ (h_e) + Spermidine (spmd_c) -> H+ (h_c) + Spermidine (spmd_e)  (default)
   Rhea 28735, 28736; MetaNetX MNXR104497

1223. Toluene  transport out via proton antiport  cytosolperiplasm
   H+ (h_p) + Toluene (tol_c) -> H+ (h_c) + Toluene (tol_p)  (default)
   Genes: I6I11_07175

1224. Toluene transport via diffusion
   Toluene (tol_p) -> Toluene (tol_c)  (default)
   MetaNetX MNXR104917

1225. Tetracycline transport
   H+ (h_p) + Tetracycline (ttrcyc_p) -> H+ (h_c) + Tetracycline (ttrcyc_c)  (default)

1226. Tetracycline Efflux  MSF
   H+ (h_p) + Tetracycline (ttrcyc_c) -> H+ (h_c) + Tetracycline (ttrcyc_p)  (default)
   Genes: I6I11_07175

1227. Tetracycline transport via diffusion (extracellular to periplasm)
   Tetracycline (ttrcyc_e) <-> Tetracycline (ttrcyc_p)  (default)
   Rhea 35239, 35240; MetaNetX MNXR104976

1228. Tetracyline/H+ Antiport
   H+ (h_e) + Tetracycline (ttrcyc_c) -> H+ (h_c) + Tetracycline (ttrcyc_e)  (default)
   Genes: I6I11_01120